A KEGG ortholog group

## Reactions catalysed
Glucobrassicin + H2O <=> 3-Indoleacetonitrile + D-Glucose + Sulfate + Sulfur (R04094)
Glucotropaeolin + H2O <=> Phenyl-N-(sulfonatooxy)methanimidothioate + D-Glucose (R13779)
Sinigrin + H2O <=> N-(Sulfonatooxy)prop-2-enimidothioate + D-Glucose (R13778)
Glucosinolate + H2O <=> N-(Sulfonatooxy)alkanimidothioate + D-Glucose (R13786)
Glucobrassicin + H2O <=> Indolyl-N-(sulfonatooxy)methanimidothioate + D-Glucose (R13793)

## Pathways
Glucosinolate biosynthesis (map00966)
Metabolic pathways (map01100)
Biosynthesis of secondary metabolites (map01110)

## Functional classification
Enzymes > 3. Hydrolases > 3.2  Glycosylases > 3.2.1  Glycosidases, i.e. enzymes that hydrolyse O- and S-glycosyl compounds > 3.2.1.147  thioglucosidase

Name of this ortholog: myrosinase
KEGG ortholog K01237
EC: 3.2.1.147

## Genes in model organisms
Arabidopsis thaliana (thale cress): BGLU34, BGLU35, BGLU36, TGG2, TGG1, TGG3

## Cross-references
GO: 0019137

## References
Chadchawan S et al. Arabidopsis cDNA sequence encoding myrosinase. Plant Physiol 103:671 (1993) PMID:8029343
Xu Z et al. Functional genomic analysis of Arabidopsis thaliana glycoside hydrolase family 1. Plant Mol Biol 55:343-67 (2004) PMID:15604686
